N-acetylneuraminate degradation in Borreliella burgdorferi (strain ATCC 35210 / DSM 4680 / CIP 102532 / B31) (Borrelia burgdorferi)

Class: Amino-sugar metabolism

Sub-pathway: D-fructose 6-phosphate from N-acetylneuraminate
Step 3 of 5: N-acetylmannosamine-6-phosphate 2-epimerase, gene nanE (BB_0644), UniProt O51589, EC 5.1.3.9
  an N-acyl-D-mannosamine 6-phosphate => an N-acyl-D-glucosamine 6-phosphate [RHEA:23932]
  aldehydo-N-acetyl-D-mannosamine 6-phosphate => N-acetyl-D-glucosamine 6-phosphate [RHEA:25257]
  Function: Epimerase involved in the degradation of sialic acid. Converts N-acetylmannosamine-6-phosphate (ManNAc-6-P) to N-acetylglucosamine-6-phosphate (GlcNAc-6-P).
  Evidence for the pathway: by sequence model
Step 5 of 5: Glucosamine-6-phosphate deaminase, gene nagB (BB_0152), UniProt O30564, EC 3.5.99.6
  alpha-D-glucosamine 6-phosphate + H2O = beta-D-fructose 6-phosphate + NH4(+) [RHEA:12172]
  Regulation: Allosterically activated by N-acetylglucosamine 6-phosphate (GlcNAc6P).
  Function: Catalyzes the reversible isomerization-deamination of glucosamine 6-phosphate (GlcN6P) to form fructose 6-phosphate (Fru6P) and ammonium ion.
